Ortholog: chloride intracellular channel protein 1
KEGG ortholog K05021
Symbol: CLIC1

[Functional classification]
  KEGG Orthology (KO) > Brite Hierarchies > Protein families: signaling and cellular processes > Exosome
  KEGG Orthology (KO) > Brite Hierarchies > Protein families: signaling and cellular processes > Ion channels
  Exosome > Exosomal proteins > Proteins found in most exosomes
  Ion channels > Chloride channels > Chloride channel, intracellular (CLIC)

[Genes in model organisms]
  Homo sapiens (human): CLIC1
  Mus musculus (house mouse): Clic1
  Rattus norvegicus (rat): Clic1
  Danio rerio (zebrafish): clic1

[Cross-references]
  GO: 0005247
  TC: 1.A.12.1.2

[References]
  Valenzuela SM et al. Molecular cloning and expression of a chloride ion channel of cell nuclei. J Biol Chem 272:12575-82 (1997) PMID:9139710
